An enzyme

## Reaction
  (1) (E)-4-(trimethylammonio)but-2-enoyl-CoA + L-carnitine = (E)-4-(trimethylammonio)but-2-enoate + L-carnitinyl-CoA
  (2) 4-trimethylammoniobutanoyl-CoA + L-carnitine = 4-trimethylammoniobutanoate + L-carnitinyl-CoA

## Reactions in KEGG
  (E)-4-(Trimethylammonio)but-2-enoyl-CoA + L-Carnitine <=> (E)-4-(Trimethylammonio)but-2-enoate + L-Carnitinyl-CoA (R10643)
  4-Trimethylammoniobutanoyl-CoA + L-Carnitine <=> 4-Trimethylammoniobutanoate + L-Carnitinyl-CoA (R10644)

## Substrates
  (E)-4-(trimethylammonio)but-2-enoyl-CoA; L-carnitine; 4-trimethylammoniobutanoyl-CoA

## Products
  (E)-4-(trimethylammonio)but-2-enoate; L-carnitinyl-CoA; 4-trimethylammoniobutanoate

This enzyme is L-carnitine CoA-transferase.
EC 2.8.3.21
Class: Transferases > Transferring sulfur-containing groups > CoA-transferases
Systematic name: (E)-4-(trimethylammonio)but-2-enoyl-CoA:L-carnitine CoA-transferase
Also called: CaiB; crotonobetainyl/gamma-butyrobetainyl-CoA:carnitine CoA-transferase

## Comment
  The enzyme is found in gammaproteobacteria such as Proteus sp. and Escherichia coli. It has similar activity with both substrates.

## Orthologs
  L-carnitine CoA-transferase (caiB, K08298): E. coli caiB

## History
  EC 2.8.3.21 created 2014

## References
  Engemann C et al. Biotransformation of crotonobetaine to L(-)-carnitine in Proteus sp. Arch Microbiol 175:353-9 (2001) PMID:11409545
  Elssner T et al. Involvement of coenzyme A esters and two new enzymes, an enoyl-CoA hydratase and a CoA-transferase, in the hydration of crotonobetaine to L-carnitine by Escherichia coli. Biochemistry 40:11140-8 (2001) PMID:11551212
  Stenmark P et al. Crystal structure of CaiB, a type-III CoA transferase in carnitine metabolism. Biochemistry 43:13996-4003 (2004) PMID:15518548
  Engemann C et al. Identification and functional characterisation of genes and corresponding enzymes involved in carnitine metabolism of Proteus sp. Arch Microbiol 183:176-89 (2005) PMID:15731894
  Rangarajan ES et al. Crystal structure of Escherichia coli crotonobetainyl-CoA: carnitine CoA-transferase (CaiB) and its complexes with CoA and carnitinyl-CoA. Biochemistry 44:5728-38 (2005) PMID:15823031
